A human disease entry

Genes:
- KIF7 (kinesin family member 7)

Pathways:
- Hedgehog signaling pathway (hsa04340)

Networks:
- HH signaling (nt06501)

Name of this disease: Acrocallosal syndrome
KEGG disease H00263
Category: Congenital malformation

Acrocallosal syndrome (ACLS) is an autosomal recessive condition, characterized by agenesis of the corpus callosum, polydactyly, minor craniofacial anomalies and psychomotor retardation.

Parent group:
- Neuronal migration disorder

Classification:
- Human diseases in ICD-11 classification > 20 Developmental anomalies > Structural developmental anomalies primarily affecting one body system > Structural developmental anomalies of the nervous system > LA05  Cerebral structural developmental anomalies
- Pathway-based classification of diseases > Signal transduction > nt06501  HH signaling

Cross-references:
- ICD-11: LA05.3
- MeSH: D055673
- OMIM: 200990

References:
- Dafinger C et al. Mutations in KIF7 link Joubert syndrome with Sonic Hedgehog signaling and microtubule dynamics. J Clin Invest 121:2662-7 (2011) doi:10.1172/JCI43639
- Asadollahi R et al. Clinical and experimental evidence suggest a link between KIF7 and C5orf42-related ciliopathies through Sonic Hedgehog signaling. Eur J Hum Genet 26:197-209 (2018) doi:10.1038/s41431-017-0019-9
- Koenig R et al. Spectrum of the acrocallosal syndrome. Am J Med Genet 108:7-11 (2002) doi:10.1002/ajmg.10236
